A compound

[Properties]
- Formula: C21H29ClO3
- Exact mass: 364.1805
- Mol weight: 364.90

This compound is 3beta-(Acetyloxy)-5beta-methyl-6beta-chloroestr-9-en-17-one.
KEGG compound C14957

[Cross-references]
- PubChem: 17395955
- ChEBI: 79481
- NIKKAJI: J2.790.789J
